WEE1: innate immunity interactions
Curated in InnateDB. Organism: Homo sapiens.

AKT1 interacts with WEE1 (physical association). anti tag coimmunoprecipitation, kidney cell line, PMID 15964826; coimmunoprecipitation, kidney cell line, PMID 15964826
YWHAQ interacts with WEE1 (physical association). anti tag coimmunoprecipitation, kidney cell line, PMID 15964826; coimmunoprecipitation, kidney cell line, PMID 15964826